GCNT1: pathway-derived functional interactions
Reactome functional interaction network. Organism: Homo sapiens.

GCNT1 acts on [catalysis] MUC1, MUC12, MUC13, MUC15, MUC16, MUC17, MUC19, MUC2, MUC20, MUC21, MUC3A, MUC3B, MUC4, MUC5AC, MUC5B, MUC6, MUC7, MUCL1.